Caption: Model-based evaluation of experimentally essential genes involved in cofactor biosynthesis. The map shows the metabolic pathways involved in vitamin and cofactor metabolism, where biosynthesis proceeds in the downward direction and the end products are indicated below each pathway. Red and blue arrows are used to indicate reactions associated with experimentally identified essential genes in glycerol minimal medium and rich medium (), respectively. Gray lines indicate cases in which the gene(s) associated with the corresponding reaction was experimentally nonessential. Only the experimentally essential genes are listed next to the corresponding reactions. “&” indicates that the genes form a complex. For pathways containing essential genes, a “No Gene” designation is placed next to reactions that lack a corresponding gene assignment. Gene names listed in black indicate discrepancies between the model predictions and experimental data (i.e., the model predicts a nonlethal phenotype for growth on glycerol minimal medium but the gene deletion is lethal experimentally), and genes in gray indicate agreement (both model and data predict essentiality). Genes in black next to gray reactions (coaA, coaE, aldA, and pabC) indicate that the model predicts that a gene deletion is essential whereas the corresponding mutant strain is viable. Note that unlabeled gray reactions also represent agreement of the model prediction and experimental data, as both find the associated gene(s) to be nonessential.
Paper: Experimental and Computational Assessment of Conditionally Essential Genes in Escherichia coli . Andrew R. Joyce, et al. J Bacteriol. 2006 Dec;188(23):8259-8271. PMC1698209, F3
Pathway figure: Model-based evaluation of experimentally essential genes involved in cofactor biosynthesis
